Proposed regulation of cardiac Per2
Cardiac Period 2 in myocardial ischemia: Clinical implications of a light dependent protein. Stephanie Bonney, et al. Int J Biochem Cell Biol. ;45(3):667-671. PMC3761885, Fig. 2

Proposed regulation of cardiac Per2. (1,2) Adenosine A2b receptor (Adora2b) signaling is able to induce cardiac Period 2 (Per2) transcript via the cAMP/CREB (cyclic AMP responsive element-binding protein) pathway (1) or Per2 protein via the inhibition of the SKP1–Cullin1–F-box (SCF) ubiquitin E3 ligase (2a). The SCF complex consists of the Skp1 bridging protein, Cullin 1 (Cul1, which forms the major structural scaffold), the F-box protein (contributes to the specificity of SCF by aggregating to target proteins) and Rbx1 (contains a small zinc-binding domain called the RING Finger, to which the E2-ubiquitin conjugate binds, allowing the transferral of the ubiquitin to a lysine residue on the target protein). As Per2 is phosphorylated during the day, it becomes a target for the SCF ubiquitin ligase with subsequent degradation via the proteasome (2b). Adora2b signaling deneddylates Cullin1 (Cul1) which inhibits the ubiquitin ligase activity, thereby increasing Per2 protein levels (2a). (3) Adora2b and Per2 levels are increased in patients with ischemic heart failure. As such, Adora2b signaling could also lead to the induction of Per2 transcript and protein via the inhibition of histone deacetylases (HDACs). Acetylation of histone H3 increases the binding of polymerase polII to the Per2 promotor, increasing its transcription (3). (4) Besides Adora2b signaling other humoral pathways could be involved in the regulation of cardiac Per2, e.g. TGFα via Il-6 receptors, cardiotrophin-like cytokine (CLC) viaEGFR receptors or prokineticin via its respective receptors.

Text mining of the figure suggests these Homo sapiens genes: ADORA2B, EGFR, PER2, BMAL1, CLOCK, NEDD8, CUL1, SKP1, RBX1
